Reaction: Unknown (MNXM1104963) + NADPH (MNXM738702) = butane-1,3-diol (MNXM44971) + NADP(+) (MNXM5)
Not balanced or not checked.
Compounds:
- Unknown (MNXM1104963; sabiorkM:7)
- NADPH (MNXM738702; chebi:57783), C21H26N7O17P3, charge -4, SMILES NC(=O)C1=CN([C@@H]2O[C@H](COP(=O)([O-])OP(=O)([O-])OC[C@H]3O[C@@H](N4C=NC5=C4N=CN=C5N)[C@H](OP(=O)([O-])[O-])[C@@H]3O)[C@@H](O)[C@H]2O)C=CC1
- butane-1,3-diol (MNXM44971; chebi:52683), C4H10O2, charge 0, SMILES CC(O)CCO
- NADP(+) (MNXM5; chebi:58349), C21H25N7O17P3, charge -3, SMILES NC(=O)C1=CC=C[N+]([C@@H]2O[C@H](COP(=O)([O-])OP(=O)([O-])OC[C@H]3O[C@@H](N4C=NC5=C4N=CN=C5N)[C@H](OP(=O)([O-])[O-])[C@@H]3O)[C@@H](O)[C@H]2O)=C1

The same reaction in each source database:
- SABIO-RK: NADP+ + 1,3-Butanediol = Unknown + H+ + NADPH

Names: alcohol dehydrogenase
EC numbers: 1.1.1.1 (alcohol dehydrogenase)
Source identifiers: SABIO-RK 11096
MetaNetX MNXR130249
